PID gene defects in the IFNG pathway
Pathogenesis of infections in HIV-infected individuals: Insights from primary immunodeficiencies. Qian Zhang, et al. Curr Opin Immunol. ;48:122-133. PMC5682227, F2

PID gene defects in the IFN-γ pathway. Intracellular mycobacterial infection activates the loop of the IFN-γ pathway connecting phagocytes and T cells. In addition to its crucial functions in TCR signaling, the NF-??B pathway also enhances IFN-γ responses by inducing the secretion of IL-12. Genetic defects of this pathway have been identified for ISG15, IL12B, IL12RB1, TYK2, IFNGR1, IFNGR2, JAK1, STAT1, IRF8, GATA2, CD40L, NEMO, IKBKB, NFKBIA, and CYBB.

Text mining of the figure suggests these Homo sapiens genes: ISG15, IL12RB1, TYK2, CYBB, IKBKB, NFKBIA, GATA2, IRF8, STAT4, STAT1, JAK1, IFNGR2, IFNGR1, CD40
